mTORC2 controls cancer cell survival by modulating gluconeogenesis
PMC4979518

Candidate Homo sapiens genes, from OCR of the figure and alias matching: FABP1, STAT3, PRMT1, RXRA, MTOR, PCK2, PCK1, RICTOR, TSC1, TSC2, AKT1S1, MAPK1, CDK2, CHUK, SGK1, RHEB, GPI, FBP1, FBP2, ALDOA, ALDOB, GAPDH, PGK1, PGK2, PGAM1, PGAM2, ENO1, ENO2, ENO3
